Organism: Escherichia coli K-12 MG1655
EC: 2.5.1.75
General function: Involved in ATP binding
Specific function: Catalyzes the transfer of a dimethylallyl group onto the adenine at position 37 in tRNAs that read codons beginning with uridine, leading to the formation of N6-(dimethylallyl)adenosine (i(6)A)

Reactions
Dimethylallylpyrophosphate + tRNA <=> Pyrophosphate + tRNA containing 6-isopentenyladenosine
Dimethylallylpyrophosphate + tRNA => Pyrophosphate + tRNA containing 6-dimethylallyladenosine

Metabolites
Dimethylallylpyrophosphate; Pyrophosphate

Gene Ontology
Function: adenyl nucleotide binding; adenyl ribonucleotide binding; ATP binding; binding; nucleoside binding; purine nucleoside binding
Process: cellular macromolecule metabolic process; macromolecule metabolic process; metabolic process; ncRNA metabolic process; RNA metabolic process; tRNA metabolic process; tRNA processing

References
PMID 9278503, PMID 7610040, PMID 2656644, PMID 1999389, PMID 16738553, PMID 2020545, PMID 9148919, PMID 9012675, PMID 19158097, PMID 1594459

Protein: tRNA dimethylallyltransferase (miaA, b4171, UniProt P16384); also called Dimethylallyl diphosphate:tRNA dimethylallyltransferase, DMAPP:tRNA dimethylallyltransferase, DMATase, Isopentenyl-diphosphate:tRNA isopentenyltransferase, IPP transferase, IPPT, IPTase